Glycerol degradation via glycerol kinase pathway in Ralstonia nicotianae (strain ATCC BAA-1114 / GMI1000) (Ralstonia solanacearum)

Class: Polyol metabolism

Sub-pathway: sn-glycerol 3-phosphate from glycerol
Step 1 of 1: Glycerol kinase, gene glpK (RSc3052), UniProt Q8XUY1, EC 2.7.1.30
  glycerol + ATP = sn-glycerol 3-phosphate + ADP + H(+) [RHEA:21644]
  Regulation: Inhibited by fructose 1,6-bisphosphate (FBP).
  Function: Key enzyme in the regulation of glycerol uptake and metabolism. Catalyzes the phosphorylation of glycerol to yield sn-glycerol 3-phosphate.
  Evidence for the pathway: by sequence model
